Curated chemical-gene interactions, Comparative Toxicogenomics Database
Organism: Danio rerio

Interactions in context:
- the compound inhibits the reaction [[6-fluorotestosterone co-treated with Norgestrel] binds to and results in increased activity of AR protein] (PMID 33049310)
- the compound binds to and results in increased activity of ESR2A protein (PMID 33049310)
- the compound binds to and results in increased activity of ESR2B protein (PMID 33049310)

Compound: devrinol (MeSH C010909)
